acifluorfen
Caenorhabditis elegans, Comparative Toxicogenomics Database, MeSH C018425

Interactions in context:
- CED-9 protein results in decreased susceptibility to acifluorfen (PMID 15475374)
